Caption: Possible mechanism underlying the improved responses and prognosis of patients with high-mut tumors receiving ICI.
Paper: Mutations Status of Chemokine Signaling Pathway Predict Prognosis of Immune Checkpoint Inhibitors in Colon Adenocarcinoma. Anqi Lin, et al. Front Pharmacol. 2021;12:721181. PMC8551610, F8
Pathway figure: Mutations Status of Chemokine Signaling Pathway Predict Prognosis of Immune Checkpoint Inhibitors in Colon Adenocarcinoma
